A human gene variant entry

[Variations]
  mutations; OmimVar: 600225

[Networks]
  Phenylalanine and tyrosine metabolism (nt06016)
  Dopamine and serotonin metabolism (nt06028)

[Diseases]
  Phenylketonuria (H00167)
  Dopa-responsive dystonia (H02557)

The variant described above: GCH1 deficiency
KEGG variant 2643v1, Homo sapiens
Type: Loss of function
Gene: GCH1  GTP cyclohydrolase 1

[References]
  Ichinose H et al. Characterization of mouse and human GTP cyclohydrolase I genes. Mutations in patients with GTP cyclohydrolase I deficiency. J Biol Chem 270:10062-71 (1995) PMID:7730309
